Reaction: GDP + alpha-D-galactose 1-phosphate + 3 H(+) = GDP-D-galactose + phosphate
Mass and charge balanced.
Compounds:
- GDP (MNXM1103285; chebi:58189), C10H12N5O11P2, charge -3, SMILES NC1=NC2=C(N=CN2[C@@H]2O[C@H](COP(=O)([O-])OP(=O)([O-])[O-])[C@@H](O)[C@H]2O)C(=O)N1
- alpha-D-galactose 1-phosphate (MNXM1364213; chebi:58336), C6H11O9P, charge -2, SMILES O=P([O-])([O-])O[C@H]1O[C@H](CO)[C@H](O)[C@H](O)[C@H]1O
- H(+) (MNXM1; mnx:PROTON), H, charge 1, SMILES [H+]
- GDP-D-galactose (MNXM1108335; chebi:35246), C16H25N5O16P2, charge 0, SMILES NC1=NC2=C(N=CN2[C@@H]2O[C@H](COP(=O)(O)OP(=O)(O)OC3O[C@H](CO)[C@H](O)[C@H](O)[C@H]3O)[C@@H](O)[C@H]2O)C(=O)N1
- phosphate (MNXM9; chebi:43474), HO4P, charge -2, SMILES [H]OP(=O)([O-])[O-]

The same reaction in each source database:
- SABIO-RK: GDP + D-Galactose 1-phosphate = Phosphate + GDP-D-galactose

Names: GDP-L-galactose/GDP-D-glucose: hexose 1-phosphate guanylyltransferase
EC numbers: 2.7.7.69 (GDP-L-galactose/GDP-D-glucose: hexose 1-phosphate guanylyltransferase)
Source identifiers: SABIO-RK 12289
MetaNetX MNXR141529
